slc38a9 (ZFIN:ZDB-GENE-061013-597)
Organism: Danio rerio
Type: Gene Ontology causal activity model

Annotated activities:
- slc38a9 has L-arginine transmembrane transporter activity [direct assay: PMID 29872228]
Other statements:
- slc38a9 (located in lysosomal membrane) [sequence similarity: PMID 29872228]
- slc38a9 (located in membrane) [direct assay: PMID 29872228]